DNAAF2 (chromosome 14 open reading frame 104)
Signalling relations curated in SPIKE. Organism: Homo sapiens.

- Upstream: MYC activates (+) DNAAF2 by transcription regulation. MYC putative target genes [Zeller 2006, PMID 17093053]